CPSF7: innate immunity interactions
Curated in InnateDB. Organism: Homo sapiens.

- AES interacts with CPSF7 (physical association). two hybrid, PMID 25416956
- CPSF7 interacts with SMAD2 (physical association). tandem affinity purification, keratinocyte, keratinocyte cell line, PMID 18729074; affinity chromatography technology, PMID 18729074
- EED interacts with CPSF7 (physical association). anti bait coimmunoprecipitation, epithelial cell, prostate gland, PMID 24457600; affinity chromatography technology, PMID 24457600
- EZH2 interacts with CPSF7 (physical association). anti bait coimmunoprecipitation, epithelial cell, prostate gland, PMID 24457600; affinity chromatography technology, PMID 24457600
- SUZ12 interacts with CPSF7 (physical association). anti bait coimmunoprecipitation, epithelial cell, prostate gland, PMID 24457600; affinity chromatography technology, PMID 24457600